Automatic matches of the figure's words to Homo sapiens gene names (unchecked): MTOR, HIF1A, RICTOR, RHEB, TSC2, EIF4E, BRAF

Caption: CCI-779 treatment induces expression change in mTOR signaling pathway components. Heat map data transposed onto the KEGG mTOR signaling pathway. REDD1, MO25, and S6K1/2 were downregulated (green box) and PI3K and VEGF (LOC102177848) were upregulated (red box) in CCI-779-treated GFbs (FDR ≦0.001 and fold-change ≧2)
Paper: A quantitative transcriptomic analysis of the physiological significance of mTOR signaling in goat fetal fibroblasts. Yuting Fu, et al. BMC Genomics. 2016;17:879. PMC5098276, Fig. 4
Pathway figure: CCI-779 treatment induces expression change in mTOR signaling pathway components
